Stachybotrys chartarum—A Hidden Treasure: Secondary Metabolites, Bioactivities, and Biotechnological Relevance
Stachybotrys chartarum—A Hidden Treasure: Secondary Metabolites, Bioactivities, and Biotechnological Relevance. Sabrin R. M. Ibrahim, et al. J Fungi (Basel). 2022 May;8(5):504. PMC9144806, S3

Biosynthetic pathway of 6, 7, 20, 28, 47, and 48 [].
